# ScrR regulon

Organism: Bacillus amyloliquefaciens FZB42
Source: RegPrecise 3
Regulator type: Transcription factor
Regulation mode: repressor
Size: 3 genes in 2 operons
Method: comparative genomics reconstruction; positions are relative to the first gene's start codon

Regulated operons:
- scrR. Site: TATGTCAATCGGTTGACATA at -169 (score 7.3). Genes: scrR (RBAM_031840): Sucrose utilization transcriptional regulator ScrR, LacI family.
- cscB-cscA. Site: TATGTCAACCGATTGACATA at -241 (score 7.3). Genes: cscB (RBAM_031830): Sucrose permease, major facilitator superfamily; cscA (RBAM_031820): Sucrose hydrolase (EC 3.2.1.26).

Biological process: Sucrose utilization
Effector: Sucrose
Regulator family: LacI
Regulator locus tag: RBAM_031840
Regulog: ScrR - Bacillales
